# MGAT4B-SLC35A2(splice variant 1) complex

Organism: Homo sapiens
Source: CORUM
Cell line: HEK93T cells
Purification: fluorescence polarization spectroscopy; fluorescent resonance energy transfer
Reference: PMID 25944901

One of the subunits in this complex is a splice varient 1 of SLC35A2 protein.

Subunits (2):
- MGAT4B (alpha-1,3-mannosyl-glycoprotein 4-beta-N-acetylglucosaminyltransferase B): Alpha-1,3-mannosyl-glycoprotein 4-beta-N-acetylglucosaminyltransferase B
- SLC35A2 (solute carrier family 35 member A2): UDP-galactose translocator

Synonyms: MGAT4B-UGT2 complex
Functions: Golgi membrane; UDP-galactose transmembrane transport
